Pathway: N(7)-methylguanine-tRNA biosynthesis
Organism: Ureaplasma parvum serovar 3 (strain ATCC 27815 / 27 / NCTC 11736)

Class: tRNA modification

Member: tRNA (guanine-N(7)-)-methyltransferase, gene trmB (UPA3_0277), UniProt B1AIQ8, EC 2.1.1.33
  guanosine(46) in tRNA + S-adenosyl-L-methionine = N(7)-methylguanosine(46) in tRNA + S-adenosyl-L-homocysteine [RHEA:42708]
  Evidence for the pathway: by sequence model
